# BLM RecQ like helicase
Class: enzyme
Family: RecQ helicases
Genes: human BLM; mouse Blm; rat Blm

Ligands:
compound 2 [PMID: 33647232] (allosteric modulator, inhibition; pIC50 5.7; human; PMID 33647232)
AO/854 (inhibitor, inhibition; pIC50 5.0; human; PMID 36499126)
ML216 (inhibitor, inhibition; pIC50 5.7; human; PMID 24012121)
compound 21 [PMID: 36459756] (inhibitor, inhibition; pIC50 5.6; human; PMID 36459756)
compound 21 [PMID: 36459756] (inhibitor, inhibition; pIC50 6.1; human; PMID 36459756)
compound 9h [PMID: 32697083] (inhibitor, inhibition; pKd 6.1; human; PMID 32697083)